Pathway figure: Schistosomiasis Induces Persistent DNA Methylation and Tuberculosis-specific Immune Changes
Paper: Schistosomiasis Induces Persistent DNA Methylation and Tuberculosis-specific Immune Changes. Andrew R. DiNardo, et al. J Immunol. 2018 Jul 1;201(1):124-133. PMC6008220, F3
Text mining of the figure suggests these Homo sapiens genes: CS, IFNG, TH

Caption: Methyl-specific endonuclease digestion followed by RT-PCR was performed on isolated DNA from CD4+ T cells from helminth infected or uninfected children. Genes outlined in pink expressed increased DNA methylation in helminth-infected children compared to uninfected age-matched controls. n = 6 per group. A) Th1 Signaling Pathway. B) IFN-γ signaling pathway.
